# Aureusidin <=> Bracteatin
KEGG reaction R08011

Equation
Aureusidin <=> Bracteatin

Compounds
  Aureusidin (C08576, C15H10O6)
  Bracteatin (C08577, C15H10O7)

Substrate-product pairs
  Aureusidin / Bracteatin (RC00046)

Comment
  putative 5'-hydroxylase
